Lipid IV(A) biosynthesis in Shewanella putrefaciens (strain CN-32 / ATCC BAA-453)

Class: Glycolipid biosynthesis

Sub-pathway: lipid IV(A) from (3R)-3-hydroxytetradecanoyl-[acyl-carrier-protein] and UDP-N-acetyl-alpha-D-glucosamine
Step 2 of 6: UDP-3-O-acyl-N-acetylglucosamine deacetylase, gene lpxC (Sputcn32_0492), UniProt A4Y2P1, EC 3.5.1.108
  a UDP-3-O-[(3R)-3-hydroxyacyl]-N-acetyl-alpha-D-glucosamine + H2O = a UDP-3-O-[(3R)-3-hydroxyacyl]-alpha-D-glucosamine + acetate [RHEA:67816]
  Cofactors: Zn(2+)
  Evidence for the pathway: by sequence model
Step 4 of 6: UDP-2,3-diacylglucosamine hydrolase, gene lpxH (Sputcn32_1485), UniProt A4Y5H7, EC 3.6.1.54
  UDP-2-N,3-O-bis[(3R)-3-hydroxytetradecanoyl]-alpha-D-glucosamine + H2O = 2-N,3-O-bis[(3R)-3-hydroxytetradecanoyl]-alpha-D-glucosaminyl 1-phosphate + UMP + 2 H(+) [RHEA:25213]
  Cofactors: Mn(2+)
  Location: Cell inner membrane; Peripheral membrane protein; Cytoplasmic side
  Function: Hydrolyzes the pyrophosphate bond of UDP-2,3-diacylglucosamine to yield 2,3-diacylglucosamine 1-phosphate (lipid X) and UMP by catalyzing the attack of water at the alpha-P atom. Involved in the biosynthesis of lipid A, a phosphorylated glycolipid that anchors the lipopolysaccharide to the outer membrane of the cell.
  Evidence for the pathway: by sequence model
Step 6 of 6: Tetraacyldisaccharide 4'-kinase, gene lpxK (Sputcn32_1558), UniProt A4Y5Q0, EC 2.7.1.130
  a lipid A disaccharide + ATP = a lipid IVA + ADP + H(+) [RHEA:67840]
  Function: Transfers the gamma-phosphate of ATP to the 4'-position of a tetraacyldisaccharide 1-phosphate intermediate (termed DS-1-P) to form tetraacyldisaccharide 1,4'-bis-phosphate (lipid IVA).
  Evidence for the pathway: by sequence model
